chrodrimanin T (cpd39099) in ModelSEED biochemistry

formula C25H30O6, charge 0; SMILES C[C@H]1OC(=O)c2c(O)cc3c(c2[C@H]1O)C[C@H]1[C@@]2(C)C=CC(=O)C(C)(C)[C@@H]2CC[C@]1(C)O3; InChIKey ZQEZDIWZMVYYDQ-FCGGSIJASA-N

ChEBI 156414

Formed in:
- O2 + 2-Oxoglutarate + verruculide A => CO2 + Succinate + chrodrimanin T (rxn55834)
Consumed in:
- NADPH + O2 + H+ + chrodrimanin T => H2O + NADP + chrodrimanin A (rxn55842)